A KEGG ortholog group

Pathways:
Plant-pathogen interaction (map04626)

This ortholog is type III effector protein AvrBs3.
KEGG ortholog K18876
Symbol: avrBs3

References:
Bonas U et al. Genetic and structural characterization of the avirulence gene avrBs3 from Xanthomonas campestris pv. vesicatoria. Mol Gen Genet 218:127-36 (1989) PMID:2550761
